3-phenyllactic acid
Sus scrofa, Comparative Toxicogenomics Database, MeSH C017648

Effects on cell and tissue processes:
- [Bungarotoxins affects metabolic process] which results in decreased abundance of 3-phenyllactic acid, in Serum (PMID 34343594)
